Type: protein
Organism: Homo sapiens

Curated causal relations that act on it:
CTNNB1 (Catenin beta-1) up-regulates the activity of [this protein] (indirect).
  Evidence (PMID 16510874; Homo sapiens): Beta-cat promotes h3k4 trimethylation at the c-myc gene in vivo. H3k4 trimethylation in vivo requires prior ubiquitination of h2b, and we find that ubiquitin is necessary for transcription initiation on chromatin but not nonchromatin templates in vitro. Chromatin immunoprecipitation experiments reveal that beta-cat recruits pygopus, bcl-9/legless, and mll/set1-type complexes to the c-myc enhancertogether with the negative wnt regulators, apc, and betatrcp.

CBX1 (Chromobox protein homolog 1) up-regulates the activity of [this protein] by binding; target modified by methylation:Lys10.
  Evidence (PMID 19111658; Homo sapiens): A core characteristic of heterochromatin is its association with heterochromatin protein 1 (HP1) proteins, a highly conserved family of chromosomal proteins that bind to di- and trimethylated H3K9 via a conserved N-terminal domain called the chromodomain (CD) HP1 proteins are a highly conserved family of eukaryotic proteins that bind to methylated histone H3 lysine 9 (H3K9) and are required for heterochromatic gene silencing.

CBX3 (Chromobox protein homolog 3) up-regulates the activity of [this protein] by binding; target modified by methylation:Lys10.
  Evidence (PMID 19111658; Homo sapiens): A core characteristic of heterochromatin is its association with heterochromatin protein 1 (HP1) proteins, a highly conserved family of chromosomal proteins that bind to di- and trimethylated H3K9 via a conserved N-terminal domain called the chromodomain (CD) HP1 proteins are a highly conserved family of eukaryotic proteins that bind to methylated histone H3 lysine 9 (H3K9) and are required for heterochromatic gene silencing.

CBX5 (Chromobox protein homolog 5) up-regulates the activity of [this protein] by binding; target modified by methylation:Lys10.
  Evidence (PMID 19111658; Homo sapiens): A core characteristic of heterochromatin is its association with heterochromatin protein 1 (HP1) proteins, a highly conserved family of chromosomal proteins that bind to di- and trimethylated H3K9 via a conserved N-terminal domain called the chromodomain (CD) HP1 proteins are a highly conserved family of eukaryotic proteins that bind to methylated histone H3 lysine 9 (H3K9) and are required for heterochromatic gene silencing.

SIRT7 (NAD-dependent protein deacetylase sirtuin-7) up-regulates the activity of [this protein] by deacetylation at Lys19 (TGGKAPRkQLATKAA), Lys37 (APATGGVkKPHRYRP), Lys38 (PATGGVKkPHRYRPG).
  Evidence (PMID 22722849): SIRT7 links H3K18 deacetylation to maintenance of oncogenic transformation. Genome-wide binding studies reveal that SIRT7 binds to promoters of a specific set of gene targets, where it deacetylates H3K18Ac and promotes transcriptional repression.
  Evidence (PMID 30653310): Besides confirming the previously reported histone H3K18 deacylation activity, our results revealed that SIRT7 has an astonishingly high activity to catalyze deacylation of H3K36 and is also catalytically active to deacylate H3K37.

KDM1A (Lysine-specific histone demethylase 1A) up-regulates the activity of [this protein] by demethylation at Lys5 (kQTARKST).
  Evidence (PMID 15620353; Homo sapiens, HeLa cell): Here, we provide evidence that LSD1 (KIAA0601), a nuclear homolog of amine oxidases, functions as a histone demethylase and transcriptional corepressor. LSD1 specifically demethylates histone H3 lysine 4, which is linked to active transcription.

KDM5A (Lysine-specific demethylase 5A) up-regulates the activity of [this protein] by demethylation at Lys5 (kQTARKST).
  Evidence (PMID 30246379; Homo sapiens): KDM5 subfamily is capable of removing tri‐ and di‐ methyl marks from lysine 4 on histone H3 (H3K4). Depending on the methylation site, its effect on transcription can be either activating or repressing.

KDM5B (Lysine-specific demethylase 5B) up-regulates the activity of [this protein] by demethylation at Lys5 (kQTARKST).
  Evidence (PMID 30246379; Homo sapiens): KDM5 subfamily is capable of removing tri‐ and di‐ methyl marks from lysine 4 on histone H3 (H3K4). Depending on the methylation site, its effect on transcription can be either activating or repressing.

KDM5C (Lysine-specific demethylase 5C) up-regulates the activity of [this protein] by demethylation at Lys5 (kQTARKST).
  Evidence (PMID 30246379; Homo sapiens): KDM5 subfamily is capable of removing tri‐ and di‐ methyl marks from lysine 4 on histone H3 (H3K4). Depending on the methylation site, its effect on transcription can be either activating or repressing.

KDM5D (Lysine-specific demethylase 5D) up-regulates the activity of [this protein] by demethylation at Lys5 (kQTARKST).
  Evidence (PMID 30246379; Homo sapiens): KDM5 subfamily is capable of removing tri‐ and di‐ methyl marks from lysine 4 on histone H3 (H3K4). Depending on the methylation site, its effect on transcription can be either activating or repressing.

PHF2 (Lysine-specific demethylase PHF2) up-regulates the activity of [this protein] by demethylation at Lys5 (kQTARKST).
  Evidence (PMID 21532585; Homo sapiens, HEK-293 cell): PHF2, a jmjC demethylase, is enzymatically inactive by itself, but becomes an active H3K9Me2 demethylase through PKA-mediated phosphorylation. This modification leads to targeting of the PHF2–ARID5B complex to its target promoters, where it removes the repressive H3K9Me2 mark.

Polycomb repressive complex 2 (complex: EED, RBBP4, SUZ12, EZH2, AEBP2) up-regulates the activity of [this protein] by methylation at Lys28 (LATKAARkSAPATGG).
  Evidence (PMID 24987060; Homo sapiens): The presence of trimethylation of H3K27 (H3K27me3) at promoter regions is associated with gene repression. This modification is generated by the Polycomb repressive complex 2 (PRC2), composed of the SET domain-containing histone methyltransferase (HMT) EZH2 (enhancer of zeste homolog 2) or its functional homologue EZH1, and core accessory proteins (EED, SUZ12, and RbAp48) (Fig. 1A).

SETD5 (Histone-lysine N-methyltransferase SETD5) up-regulates the activity of [this protein] by methylation at Lys37 (APATGGVkKPHRYRP).
  Evidence (PMID 31515109; in vitro): SETD5 Exhibits Intrinsic Methyltransferase Activity on H3K36. This assay showed that SETD5 has specific histone methyltransferase activity toward K36 but not for other residues such as K4 and K27 (Figure 8B). we revealed that SETD5 is endowed with H3K36 methyltransferase, which is necessary for RNA elongation and processing and, ultimately, correct gene transcription.

SETDB2 (Histone-lysine N-methyltransferase SETDB2) up-regulates the activity of [this protein] by methylation at Lys 10 (RTKQTARkSTGGKAP).
  Evidence (PMID 20404330; Homo sapiens, HEK-293 cell): Here, we have characterized a previously undescribed member of the histone H3K9 methyltransferase family named CLLD8 (or SETDB2 or KMT1F). This protein contributes to the trimethylation of both interspersed repetitive elements and centromere-associated repeats and participates in the recruitment of heterochromatin protein 1 to centromeres. Methylation of histone H3 at lysine 9 (H3K9) has emerged as an important player in the formation of heterochromatin, chromatin condensation, and transcriptional repression.

AURKA (Aurora kinase A) up-regulates the activity of [this protein] by phosphorylation at Ser11 (TKQTARKsTGGKAPR).
  Evidence (PMID 12588998; Homo sapiens; Ser 11 phosphorylation of H3 is either activatory and inhibitory as promotes DNA condensation (activatory) and induce transcription (inhibitory).): Phosphorylation at ser-11 (h3s10ph) by aurkb is crucial for chromosome condensation and cell-cycle progression during mitosis and meiosis. Phosphorylation at ser-11 (h3s10ph) by aurkb is crucial for chromosome condensation and cell-cycle progression during mitosis and meiosis.

AURKB (Aurora kinase B) up-regulates the activity of [this protein] by phosphorylation at Ser11 (TKQTARKsTGGKAPR).
  Evidence (PMID 12588998; Homo sapiens; Ser 11 phosphorylation of H3 is either activatory and inhibitory as promotes DNA condensation (activatory) and induce transcription (inhibitory).): Phosphorylation at ser-11 (h3s10ph) by aurkb is crucial for chromosome condensation and cell-cycle progression during mitosis and meiosis. Phosphorylation at ser-11 (h3s10ph) by aurkb is crucial for chromosome condensation and cell-cycle progression during mitosis and meiosis.
  Evidence (PMID 14583461; Homo sapiens; Ser 11 phosphorylation of H3 is either activatory and inhibitory as promotes DNA condensation (activatory) and induce transcription (inhibitory).): Phosphorylation at ser-11 (h3s10ph) by aurkb is crucial for chromosome condensation and cell-cycle progression during mitosis and meiosis. Phosphorylation at ser-11 (h3s10ph) by aurkb is crucial for chromosome condensation and cell-cycle progression during mitosis and meiosis.

AURKC (Aurora kinase C) up-regulates the activity of [this protein] by phosphorylation at Ser11 (TKQTARKsTGGKAPR).
  Evidence (PMID 12588998; Homo sapiens; Ser 11 phosphorylation of H3 is either activatory and inhibitory as promotes DNA condensation (activatory) and induce transcription (inhibitory).): Phosphorylation at ser-11 (h3s10ph) by aurkb is crucial for chromosome condensation and cell-cycle progression during mitosis and meiosis. Phosphorylation at ser-11 (h3s10ph) by aurkb is crucial for chromosome condensation and cell-cycle progression during mitosis and meiosis.
  Evidence (PMID 14583461; Homo sapiens; Ser 11 phosphorylation of H3 is either activatory and inhibitory as promotes DNA condensation (activatory) and induce transcription (inhibitory).): Phosphorylation at ser-11 (h3s10ph) by aurkb is crucial for chromosome condensation and cell-cycle progression during mitosis and meiosis. Phosphorylation at ser-11 (h3s10ph) by aurkb is crucial for chromosome condensation and cell-cycle progression during mitosis and meiosis.

HASPIN (Serine/threonine-protein kinase haspin) up-regulates the activity of [this protein] by phosphorylation at Thr4 (tKQTARKS), Thr3 (T-->R).
  Evidence (PMID 20705812; Homo sapiens): Here we show that phosphorylation of histone H3 threonine 3 (H3T3ph) by Haspin is necessary for CPC accumulation at centromeres and that the CPC subunit Survivin binds directly to H3T3ph.

PRKCD (Protein kinase C delta type) up-regulates the activity of [this protein] by phosphorylation at Thr46 (PHRYRPGtVALREIR).
  Evidence (PMID 19363025; Homo sapiens): We identify protein kinase c-delta as the kinase responsible for h3t45ph in vitro and in vivo. Given the nucleosomal position of h3t45, we postulate that h3t45ph induces structural change within the nucleosome to facilitate dna nicking and/or fragmentation.

TLK1 (Serine/threonine-protein kinase tousled-like 1) up-regulates the activity of [this protein] by phosphorylation at Ser11 (TKQTARKsTGGKAPR).
  Evidence (PMID 11314006; in vitro; The effect has been demonstrated using Q9UKI8-2|Ser 11 phosphorylation of H3 is either activatory and inhibitory as promotes DNA condensation (activatory) and induce transcription (inhibitory).): Purified tlk1b phosphorylated histone h3 at s(10) with high specificity both in a mix of core histones and in isolated chromatin, suggesting that histone h3 is a physiological substrate for tlk1b. Phosphorylation of H3 has been linked to the activation of the immediate-early genes upon mitogenic stimulation, and to chromatin condensation during mitotic/meiotic events.

SLBP (Histone RNA hairpin-binding protein) increases the expression of [this protein] by translation regulation.
  Evidence (PMID 19155325; Homo sapiens, U2-OS cell): Synthesis of mature histone mRNA requires only a single processing reaction: an endonucleolytic cleavage between a conserved stem-loop and a purine-rich downstream element to form the 3' end. The stem-loop binding protein (SLBP) is required for processing, and following processing, histone mRNA is transported to the cytoplasm, where SLBP participates in translation of the histone mRNA We used radiolabeled probes generated by PCR targeting the open reading frame (ORF) to detect histones H2A, H2B, H3, H4, and H1 and used 7SK snRNA as a loading control (Fig. 2A). The abundance of histone H2A, H2B, H3, and H4 mRNAs is reduced to 37% to 70% of control levels in the SLBP knockdown cells when compared to the C2 control.

ASH1L (Histone-lysine N-methyltransferase ASH1L) up-regulates the activity of [this protein] by trimethylation at Lys37 (APATGGVkKPHRYRP).
  Evidence (PMID 21239497; in vitro): We show that human ASH1L specifically methylates histone H3 Lys-36. Our data implicate that there may be a regulatory mechanism of ASH1L histone methyltransferases

SETD2 (Histone-lysine N-methyltransferase SETD2) up-regulates the activity of [this protein] by trimethylation at Lys37 (APATGGVkKPHRYRP).
  Evidence (PMID 16118227; Homo sapiens): Our results suggest that HYPB HMTase may coordinate histone methylation and transcriptional regulation in mammals and open perspective for the further study of the potential roles of HYPB protein in hematopoiesis and pathogenesis of HD.

KAT2A (Histone acetyltransferase KAT2A) down-regulates the activity of [this protein] by acetylation at Lys10 (RTKQTARkSTGGKAP), Lys15 (ARKSTGGkAPRKQLA); acting in SAGA complex.
  Evidence (PMID 34811519; Homo sapiens; Acetlyation of H3 causes transcriptional activation, thus has an inhibitory role on H3): The HAT module within the SAGA and ADA complexes acetylates histone H3, mainly on residues K9 and K14.

KAT2B (Histone acetyltransferase KAT2B) down-regulates the activity of [this protein] by acetylation at Lys15 (ARKSTGGkAPRKQLA), Lys10 (RTKQTARkSTGGKAP); acting in SAGA complex.
  Evidence (PMID 34811519; Homo sapiens; Acetlyation of H3 causes transcriptional activation, thus has an inhibitory role on H3): The HAT module within the SAGA and ADA complexes acetylates histone H3, mainly on residues K9 and K14.

MAML1 (Mastermind-like protein 1) down-regulates the activity of [this protein] by acetylation.
  Evidence (PMID 17300219; Homo sapiens; Acetlyation of H3 causes transcriptional activation, thus has an inhibitory role on H3): The n-terminal domain of maml1 directly interacts with both p300 and histones, and the p300-maml1 complex specifically acetylates histone h3 and h4 tails in chromatin.

SAGA complex (complex: ATXN7, SUPT3H, TADA3, TAF5L, SUPT7L, TAF10, ATXN7L3, TAF1A, TAF12, TAF9, TAF2, TAF8, TADA2B, SUPT20H, KAT2A, KAT2B, TADA1, SGF29, ENY2, USP22, TRRAP, TAF6L) down-regulates the activity of [this protein] by acetylation at Lys10 (RTKQTARkSTGGKAP), Lys15 (ARKSTGGkAPRKQLA).
  Evidence (PMID 34811519; Homo sapiens; Acetlyation of H3 causes transcriptional activation, thus has an inhibitory role on H3): The HAT module within the SAGA and ADA complexes acetylates histone H3, mainly on residues K9 and K14.

BAZ2B (Bromodomain adjacent to zinc finger domain protein 2B) down-regulates the activity of [this protein] by binding; target modified by acetylation:Lys15.
  Evidence (PMID 31999386; Homo sapiens): The BAZ2B bromodomain has been shown to bind to acetylated H3K14 (H3K14ac), whose presence at promoter regions is generally associated with gene activation. This suggests a potential role for BAZ2B in transcriptional activation.

Sin3B_complex (complex: SIN3B, HDAC1, PHF12, MORF4L1) down-regulates the activity of [this protein] by binding.
  Evidence (PMID 21041485; Homo sapiens): We report here the identification of a mammalian complex containing the corepressor Sin3B, the histone deacetylase HDAC1, Mrg15, and the PHD finger-containing Pf1 and show that this complex plays important roles in regulation of transcription. Sin3B, Pf1, Mrg15, and HDAC1 associate within a stable complex that binds H3K4me3/H3K36me3-enriched nucleosomes. We identify mammalian Pf1, a PHD finger protein, as a homologue of Rco1, and show that all four components, Sin3B, HDAC1, Mrg15, and Pf1, can form a stable complex, which is recruited downstream of the transcriptional start site through complex interactions with histones. these results indicate that the Pf1/Sin3B-containing complex is recruited at discrete sites within actively transcribed loci, likely through its interaction with H3K4me3/H3K36me3-enriched chromatin.

JMJD1C (Jumonji domain-containing protein 1C) down-regulates the activity of [this protein] by demethylation at Lys10 (RTKQTARkSTGGKAP).
  Evidence (PMID 32034158; Homo sapiens): We now determine that JMJD1C is recruited by USF-1 to various lipogenic genes for H3K9 demethylation to enhance chromatin accessibility in the fed state.

KDM3B (Lysine-specific demethylase 3B) down-regulates the activity of [this protein] by demethylation at Lys10 (RTKQTARkSTGGKAP).
  Evidence (PMID 16603237; Chlorocebus aethiops): We have purified a JmjC domain-containing protein, JHDM2A, which specifically demethylates mono- and dimethyl-H3K9. JHDM2A exhibits hormone-dependent recruitment to androgen-receptor target genes, resulting in H3K9 demethylation and transcriptional activation. Thus, our work identifies a histone demethylase and links its function to hormone-dependent transcriptional activation.

KDM4B (Lysine-specific demethylase 4B) down-regulates the activity of [this protein] by demethylation at Lys10 (RTKQTARkSTGGKAP).
  Evidence (PMID 30759871; Homo sapiens): The KDM4 family of Jumonj domain histone demethylases specifically target di- and tri-methylated lysine 9 on histone H3 (H3K9me3), removing a modification central to defining heterochromatin and gene repression. The majority of studies regarding its function describe it as an activator that removes repressive H3K9me3 and H3K9me2 at or near regulated promoters in order to facilitate expression of the indicated pathways.

KDM4C (Lysine-specific demethylase 4C) down-regulates the activity of [this protein] by demethylation at Lys10 (RTKQTARkSTGGKAP), Lys37 (APATGGVkKPHRYRP).
  Evidence (PMID 29207681; Homo sapiens): As one member of the Jumonji-C histone demethylase family, JMJD2C has the ability to demethylate tri- or di-methylated histone 3 and 2 in either K9 (lysine residue 9) or K36 (lysine residue 36) sites by an oxidative reaction, thereby affecting heterochromatin formation, genomic imprinting, X-chromosome inactivation, and transcriptional regulation of genes.JMJD2C has been proved to be a demethylase for H3K9 methylation, in the manner of catalyzing the demethylation of H3K9me3/me2 (the known repressive markers of gene regulation), a histone mark found in heterochromatin associated with euchromatic transcriptional silencing and heterochromatin formation

KDM6A (Lysine-specific demethylase 6A) down-regulates the activity of [this protein] by demethylation at Lys28 (LATKAARkSAPATGG).
  Evidence (PMID 24561908; Homo sapiens; This tri-methylation is associated with the downregulation of nearby genes via the formation of heterochromatic regions.): Ubiquitously Transcribed Tetratricopeptide Repeat on chromosome X (UTX) and Jumonji D3 (JMJD3) as novel histone demethylases that catalyze the removal of di- and trimethyl groups on histone H3 lysine 27, thereby promoting target gene activation.

KDM6B (Lysine-specific demethylase 6B) down-regulates the activity of [this protein] by demethylation at Lys28 (LATKAARkSAPATGG).
  Evidence (PMID 24561908; Homo sapiens; This tri-methylation is associated with the downregulation of nearby genes via the formation of heterochromatic regions.): Ubiquitously Transcribed Tetratricopeptide Repeat on chromosome X (UTX) and Jumonji D3 (JMJD3) as novel histone demethylases that catalyze the removal of di- and trimethyl groups on histone H3 lysine 27, thereby promoting target gene activation.

PHF2 (Lysine-specific demethylase PHF2) down-regulates the activity of [this protein] by demethylation at Lys10 (RTKQTARkSTGGKAP).
  Evidence (PMID 21532585; Homo sapiens): PHF2, a jmjC demethylase, is enzymatically inactive by itself, but becomes an active H3K9Me2 demethylase through PKA-mediated phosphorylation. This modification leads to targeting of the PHF2–ARID5B complex to its target promoters, where it removes the repressive H3K9Me2 mark.

MLL1 complex (complex: KMT2A, MLL/SET subcomplex) down-regulates the activity of [this protein] by methylation at Lys5 (kQTARKST).
  Evidence (PMID 24680668; Homo sapiens): Dimethylation of h3k4 requires a sub-complex including wrad (wdr5, rbbp5, ash2l, and dpy-30), which binds to each set1 family member forming a minimal corecomplexthat is required for multiple lysine methylation.

MLL2 complex (complex: KMT2D, MLL/SET subcomplex) down-regulates the activity of [this protein] by methylation at Lys5 (kQTARKST).
  Evidence (PMID 24680668; Homo sapiens): Dimethylation of h3k4 requires a sub-complex including wrad (wdr5, rbbp5, ash2l, and dpy-30), which binds to each set1 family member forming a minimal corecomplexthat is required for multiple lysine methylation.

MLL3 complex (complex: KMT2C, MLL/SET subcomplex) down-regulates the activity of [this protein] by methylation at Lys5 (kQTARKST).
  Evidence (PMID 34156443; Homo sapiens): MLL3/KMT2C and MLL4/KMT2D are two paralogous histone modifiers that belong to the SET1/MLL (also named COMPASS) family of lysine methyltransferases and play critical roles in enhancer-regulated gene activation. MLL3 and MLL4 form identical multi-protein complexes for modifying mono-methylation of histone H3 lysine 4 (H3K4) at enhancers, which together with the p300/CBP-mediated H3K27 acetylation can generate an active enhancer landscape for long-range target gene activation.

SETD1B (Histone-lysine N-methyltransferase SETD1B) down-regulates the activity of [this protein] by methylation at Lys5 (kQTARKST).
  Evidence (PMID 32546566; Homo sapiens): SETD1B encodes a lysine-specific methyltransferase that assists in transcriptional activation of genes by depositing H3K4 methyl marks.

Set1-Ash2 HMT complex (complex: SETD1A, WDR5, ASH2L) down-regulates the activity of [this protein] by methylation at Lys5 (kQTARKST).
  Evidence (PMID 12670868; Homo sapiens, HeLa cell): The Set1/Ash2 HMT methylates histone H3 at Lys 4 (K4), but not if the neighboring K9 residue is already methylated.

AURKB (Aurora kinase B) down-regulates the activity of [this protein] by phosphorylation at Ser29 (ATKAARKsAPATGGV).
  Evidence (PMID 21282660; Homo sapiens; Ser 27 (29) phosphorylation of H3 isinhibitory as induces transcription.): Histone code pathway involving h3 s28 phosphorylation and k27 acetylation activates transcription and antagonizes polycomb silencingaurora-b phosphorylates histone h3 at serine28 with regard to the mitotic chromosome condensation
  Evidence (PMID 11856369; Homo sapiens; Ser 27 (29) phosphorylation of H3 isinhibitory as induces transcription.): Histone code pathway involving h3 s28 phosphorylation and k27 acetylation activates transcription and antagonizes polycomb silencingaurora-b phosphorylates histone h3 at serine28 with regard to the mitotic chromosome condensation

CDK8 (Cyclin-dependent kinase 8) down-regulates the activity of [this protein] by phosphorylation at Ser11 (TKQTARKsTGGKAPR).
  Evidence (PMID 18418385; Ser 11 phosphorylation of H3 is either activatory and inhibitory as promotes DNA condensation (activatory) and induce transcription (inhibitory).): However, within T/G-Mediator, cdk8 phosphorylates serine-10 on histone H3, which in turn stimulates H3K14 acetylation by GCN5L within the complex. Tandem phosphoacetylation of H3 correlates with transcriptional activation, and ChIP assays demonstrate co-occupancy of T/G-Mediator components at several activated genes in vivo.

CKM complex (complex: CCNC, CDK8, MED13L, MED12, MED13) down-regulates the activity of [this protein] by phosphorylation at Ser11 (TKQTARKsTGGKAPR).
  Evidence (PMID 18418385; Ser 11 phosphorylation of H3 is either activatory and inhibitory as promotes DNA condensation (activatory) and induce transcription (inhibitory).): However, within T/G-Mediator, cdk8 phosphorylates serine-10 on histone H3, which in turn stimulates H3K14 acetylation by GCN5L within the complex. Tandem phosphoacetylation of H3 correlates with transcriptional activation, and ChIP assays demonstrate co-occupancy of T/G-Mediator components at several activated genes in vivo.

PIM (protein family: PIM1, PIM3, PIM2) down-regulates the activity of [this protein] by phosphorylation at Ser11 (TKQTARKsTGGKAPR).
  Evidence (PMID 17643117; Homo sapiens; Ser 11 phosphorylation of H3 is either activatory and inhibitory as promotes DNA condensation (activatory) and induce transcription (inhibitory).): Pim1-dependent phosphorylation of histone h3 at serine 10 is required for myc-dependent transcriptional activation and oncogenic transformation.

PIM1 (Serine/threonine-protein kinase pim-1) down-regulates the activity of [this protein] by phosphorylation at Ser11 (TKQTARKsTGGKAPR).
  Evidence (PMID 17643117; Homo sapiens; Ser 11 phosphorylation of H3 is either activatory and inhibitory as promotes DNA condensation (activatory) and induce transcription (inhibitory).): Pim1-dependent phosphorylation of histone h3 at serine 10 is required for myc-dependent transcriptional activation and oncogenic transformation.

RPS6KA3 (Ribosomal protein S6 kinase alpha-3) down-regulates the activity of [this protein] by phosphorylation at Ser11 (TKQTARKsTGGKAPR).
  Evidence (PMID 14625384; Homo sapiens; Ser 11 phosphorylation of H3 is either activatory and inhibitory as promotes DNA condensation (activatory) and induce transcription (inhibitory).): Phosphorylation at ser-11 (h3s10ph) by rps6ka4 and rps6ka5 is important during interphase because it enables the transcription of genes following external stimulation, like mitogens, stress, growth factors or uv irradiation and result in the activation of genes, such as c-fos and c-jun.
  Evidence (PMID 10464286; Homo sapiens; Ser 11 phosphorylation of H3 is either activatory and inhibitory as promotes DNA condensation (activatory) and induce transcription (inhibitory).): Phosphorylation at ser-11 (h3s10ph) by rps6ka4 and rps6ka5 is important during interphase because it enables the transcription of genes following external stimulation, like mitogens, stress, growth factors or uv irradiation and result in the activation of genes, such as c-fos and c-jun.
  Evidence (PMID 15994958; Homo sapiens; Ser 11 phosphorylation of H3 is either activatory and inhibitory as promotes DNA condensation (activatory) and induce transcription (inhibitory).): Phosphorylation at ser-11 (h3s10ph) by rps6ka4 and rps6ka5 is important during interphase because it enables the transcription of genes following external stimulation, like mitogens, stress, growth factors or uv irradiation and result in the activation of genes, such as c-fos and c-jun.

RPS6KA5 (Ribosomal protein S6 kinase alpha-5) down-regulates the activity of [this protein] by phosphorylation at Ser11 (TKQTARKsTGGKAPR), Ser29 (ATKAARKsAPATGGV).
  Evidence (PMID 14625384; Homo sapiens; Ser 11 phosphorylation of H3 is either activatory and inhibitory as promotes DNA condensation (activatory) and induce transcription (inhibitory).): Phosphorylation at ser-11 (h3s10ph) by rps6ka4 and rps6ka5 is important during interphase because it enables the transcription of genes following external stimulation, like mitogens, stress, growth factors or uv irradiation and result in the activation of genes, such as c-fos and c-jun.
  Evidence (PMID 15994958; Homo sapiens; Ser 11 phosphorylation of H3 is either activatory and inhibitory as promotes DNA condensation (activatory) and induce transcription (inhibitory).): Phosphorylation at ser-11 (h3s10ph) by rps6ka4 and rps6ka5 is important during interphase because it enables the transcription of genes following external stimulation, like mitogens, stress, growth factors or uv irradiation and result in the activation of genes, such as c-fos and c-jun.
  Evidence (PMID 10464286; Homo sapiens; Ser 11 phosphorylation of H3 is either activatory and inhibitory as promotes DNA condensation (activatory) and induce transcription (inhibitory).): Phosphorylation at ser-11 (h3s10ph) by rps6ka4 and rps6ka5 is important during interphase because it enables the transcription of genes following external stimulation, like mitogens, stress, growth factors or uv irradiation and result in the activation of genes, such as c-fos and c-jun.
  Evidence (PMID 20129940; Homo sapiens): Upon activation of the erk and p38 mapk pathways, the msk1/2-mediated nucleosomal response, including h3 phosphorylation at serine 28 or 10, is coupled with the induction of immediate-early (ie) gene transcription.

DOT1L (Histone-lysine N-methyltransferase, H3 lysine-79 specific) acts, with unknown effect, on [this protein] by methylation at Lys80 (REIAQDFkTDLRFQS).
  Evidence (PMID 12123582; Homo sapiens): HDOT1L Is a Nucleosomal H3-K79-Specific HMTase. We identified a human DOT1-like (DOT1L) protein and demonstrated that this protein possesses intrinsic H3-K79-specific histone methyltransferase (HMTase) activity in vitro and in vivo. Furthermore, we found that K79 methylation level is regulated throughout the cell cycle. By using two different methods, we demonstrate that the K79 methylation level decreases during S phase, reaches its lowest level in G2, increases during M phase, and maintains at a high level during G1 phase.

AURKA (Aurora kinase A) acts, with unknown effect, on [this protein] by phosphorylation at Ser11 (TKQTARKsTGGKAPR).
  Evidence (PMID 12234980; Mus musculus; Ser 11 phosphorylation of H3 is either activatory and inhibitory as promotes DNA condensation (activatory) and induce transcription (inhibitory).): In the present study, chromosome number instability and increased tumor invasiveness were noted in constitutively AIM-1-overexpressing cells in vivo. Increased mitotic Ser-10 phosphorylation was also observed in various colorectal tumor cells with high AIM-1 expression levels. These data suggest that increased H3 histone phosphorylation as a result of AIM-1 overexpression is a major precipitating factor of chromosome instability and, thus, may play a role in carcinogenesis.

MAPK14 (Mitogen-activated protein kinase 14) acts, with unknown effect, on [this protein] by phosphorylation at Ser11 (TKQTARKsTGGKAPR).
  Evidence (PMID 20626350; Homo sapiens; Ser 11 phosphorylation of H3 is either activatory and inhibitory as promotes DNA condensation (activatory) and induce transcription (inhibitory).): The p38 mapk pathway can positevely regulate nf-kb activity by different mechanisms, including chromatin remodelling through ser10 phosphorylation of histone h3 at nf-kb dependent promoters such as il-8 and mcp or by impinging on ikk or the p65 subunit in a direct or indirect manner.

PAK1 (Serine/threonine-protein kinase PAK 1) acts, with unknown effect, on [this protein] by phosphorylation at Ser11 (TKQTARKsTGGKAPR).
  Evidence (PMID 12151336; Homo sapiens; Ser 11 phosphorylation of H3 is either activatory and inhibitory as promotes DNA condensation (activatory) and induce transcription (inhibitory).): Histone h3 is a substrate of pak1 both in vitro and in vivo, and it specifically interacted with pak1 but not pak2 or pak3. Site-directed mutagenesis indicated that pak1 phosphorylates histone h3 on ser10.

PBK (Lymphokine-activated killer T-cell-originated protein kinase) acts, with unknown effect, on [this protein] by phosphorylation at Ser11 (TKQTARKsTGGKAPR).
  Evidence (PMID 16982762; Homo sapiens; Ser 11 phosphorylation of H3 is either activatory and inhibitory as promotes DNA condensation (activatory) and induce transcription (inhibitory).): Pbk/topk could phosphorylate histone h3 at ser10 in vitro and in vivo, and mediated its growth-promoting effect through histone h3 modification.

TGM2 (Protein-glutamine gamma-glutamyltransferase 2) acts, with unknown effect, on [this protein] by phosphorylation at Ser11 (TKQTARKsTGGKAPR).
  Evidence (PMID 16407273; Homo sapiens; Ser 11 phosphorylation of H3 is either activatory and inhibitory as promotes DNA condensation (activatory) and induce transcription (inhibitory).): Tg2 is able to phosphorylate purified histone proteins, and h3 and h1 in chromatin preparations, and it is associated with chromatin in breast cancer cells.

VRK1 (Serine/threonine-protein kinase VRK1) acts, with unknown effect, on [this protein] by phosphorylation at Ser11 (TKQTARKsTGGKAPR).
  Evidence (PMID 17938195; Homo sapiens; Ser 11 phosphorylation of H3 is either activatory and inhibitory as promotes DNA condensation (activatory) and induce transcription (inhibitory).): We show that histone h3 is phosphorylated by vaccinia-related kinase 1 (vrk1). Direct phosphorylation of thr3 and ser10 in h3 by vrk1 both in vitro and in vivo was observed. Loss of vrk1 activity was associated with a marked decrease in h3 phosphorylation during mitosis.

Regulated entity: H3C1
Identifier: P68431
Protein name: Histone H3.1